LexA regulon
Rhizobium leguminosarum bv. viciae 3841, RegPrecise 3

Biological process: SOS response
Effector: DNA damage
Regulator family: LexA
Regulator locus tag: RL2236
Regulog: LexA - Rhizobiales
Regulator type: Transcription factor
Regulation mode: repressor
Size: 22 genes in 18 operons
Method: comparative genomics reconstruction; positions are relative to the first gene's start codon

Regulated operons:
Operon imuA-imuB-dnaE2
  Site: GAACATAACAGGAAC at -35 (score 1.2)
  imuA (RL4699): Predicted RecA/RadA recombinase
  imuB (RL4698): DNA polymerase-like protein PA0670
  dnaE2 (RL4697): DNA polymerase III alpha subunit (EC 2.7.7.7)
Operon lexA
  Site: GTTCTGGATTTGTTT at -37 (score 5.2)
  lexA (RL2236): SOS-response repressor and protease LexA (EC 3.4.21.88)
Operon uvrA
  Site: GTTCTTTATTTGTTC at -139 (score 5.6)
  uvrA (RL2398): Excinuclease ABC subunit A
Operon PF04055
  Site: GTTCTTGCATTGTTC at -85 (score 5.1)
  PF04055 (RL0931): Radical SAM domain protein
Operon uvrD2
  Site: GAACATTCAAGGAAC at -63 (score 1.5)
  uvrD2 (RL0607): ATP-dependent DNA helicase II
Operon uvrD
  Site: GAATGAAAGCAGAAC at -58 (score 0)
  uvrD (RL3276): ATP-dependent DNA helicase II
Operon mgpS
  Site: GAACAAAAGCTGAAT at -224 (score 0.9)
  mgpS (RL4618): ATP-dependent helicase
Operon dnaE
  Site: GAACAAATTGAAAAC at -241 (score 0.2)
  dnaE (RL1723): DNA polymerase III alpha subunit (EC 2.7.7.7)
Operon imuA-imuB-dnaE2
  Site: GAACAAATAGGGAAC at -47 (score 0.5)
  imuA (RL2115): Predicted RecA/RadA recombinase
  imuB (RL2116): DNA polymerase-like protein PA0670
  dnaE2 (RL2117): DNA polymerase III alpha subunit (EC 2.7.7.7)
Operon recA
  Sites: AAACAAATGCAGAAC at -130 (score -0.1); GAACAAATAGGGTAC at -62 (score 0.9)
  recA (RL2637): Recombinase A
Operon greA
  Site: GTTCACTATATGTTC at -247 (score 4.9)
  greA (RL3422): Transcription elongation factor GreA
Operon uvrB
  Site: GTTTCCCTTTTGTAC at -60 (score 4.5)
  uvrB (RL2957): Excinuclease ABC subunit B
Operon rna
  Site: GTTCCTGTATTGTTC at 10 (score 5)
  rna (RL3334): Ribonuclease T2
Operon dinP
  Site: GTTCAATCTTTGTTC at -122 (score 5)
  dinP (RL1725): DNA polymerase IV (EC 2.7.7.7)
Operon ruvC
  Site: GTTTTTGTTTTGTTC at -58 (score 5.4)
  ruvC (RL3986): Crossover junction endodeoxyribonuclease RuvC (EC 3.1.22.4)
Operon yifB
  Sites: GTTCCTTGATTGTTC at -105 (score 4.6); GTTCTTGTTTTATTC at -94 (score 5)
  yifB (RL0339): Conserved hypothetical protein
Operon rmuC
  Site: GTTCACGTTTTGATC at -49 (score 5)
  rmuC (RL0428): DNA recombination protein RmuC
Operon ssb
  Site: GAACAAATAAAGAAC at -138 (score 0.8)
  ssb (RL2399): Single-stranded DNA-binding protein
